Organism: Homo sapiens
Specific function: Constant region of immunoglobulin heavy chains. Immunoglobulins, also known as antibodies, are membrane-bound or secreted glycoproteins produced by B lymphocytes. In the recognition phase of humoral immunity, the membrane-bound immunoglobulins serve as receptors which, upon binding of a specific antigen, trigger the clonal expansion and differentiation of B lymphocytes into immunoglobulins-secreting plasma cells. Secreted immunoglobulins mediate the effector phase of humoral immunity, which results in the elimination of bound antigens (PubMed:22158414, PubMed:20176268). The antigen binding site is formed by the variable domain of one heavy chain, together with that of its associated light chain. Thus, each immunoglobulin has two antigen binding sites with remarkable affinity for a particular antigen. The variable domains are assembled by a process called V-(D)-J rearrangement and can then be subjected to somatic hypermutations which, after exposure to antigen and selection, allow affinity maturation for a particular antigen (PubMed:17576170, PubMed:20176268). IgM antibodies play an important role in primary defense mechanisms. They have been shown to be involved in early recognition of external invaders like bacteria and viruses, cellular waste and modified self, as well as in recognition and elimination of precancerous and cancerous lesions. The membrane-bound form is found in the majority of normal B-cells alongside with IgD. Membrane-bound IgM induces the phosphorylation of CD79A and CD79B by the Src family of protein tyrosine kinases. It may cause death of cells by apoptosis. It is also found in soluble form, which represents about 30% of the total serum immunoglobulins where it is found almost exclusively as a homopentamer. After the antigen binds to the B-cell receptor, the secreted form is secreted in large amounts (PubMed:3137579, PubMed:16895553).
Domains: C1-set (PF07654)

## Associated metabolites
Alongside

## Gene Ontology
Biological process: defense response to Gram-negative bacterium; positive regulation of B cell activation; phagocytosis, recognition; phagocytosis, engulfment; complement activation, classical pathway; antibacterial humoral response; adaptive immune response; defense response to bacterium; B cell receptor signaling pathway; leukocyte migration; innate immune response
Cellular component: extracellular vesicular exosome; plasma membrane; extracellular space; pentameric IgM immunoglobulin complex; immunoglobulin complex, circulating; hexameric IgM immunoglobulin complex; blood microparticle; cell surface; external side of plasma membrane; integral to membrane
Molecular function: antigen binding

## References
PMID 19159218, PMID 12508121, PMID 14760718, PMID 21269460, PMID 24275569, PMID 4742735, PMID 16895553, PMID 17576170, PMID 20176268, PMID 22158414, PMID 4803843, PMID 6777162, PMID 2505237, PMID 2115996, PMID 6425189, PMID 6777778, PMID 6795593, PMID 3137579, PMID 19139490, PMID 8890099, PMID 11587642, PMID 16422668

Protein: Immunoglobulin heavy constant mu (gene IGHM, UniProt P01871, HMDBP12428); also called Ig mu chain C region, Ig mu chain C region BOT, Ig mu chain C region GAL, Ig mu chain C region OU